Candidate Homo sapiens genes, from OCR of the figure and alias matching: MAPK8, MAPK1, MAPK3, MAPK9, CHRM3, JUN, MAPK14, FOS, MAPK12, MAPK11, MAPK10, MAPK13

Caption: miR-30e inhibits adhesion, migration, invasion and cell cycle progression of PCa cells via suppressing CHRM3 expression and activation of the MAPK signaling pathway. The miR-30e mimic inhibited the expression of the CHRM3 gene and inhibited the activation of the MAPK signaling pathway, including the phosphorylation of ERK and JNK, and inhibited the activation of downstream c-fos and JUN, thereby inhibiting the adhesion, migration and invasion of PCa cells. CHRM3, M3 muscarinic acetylcholine receptor; PCa, prostate cancer; MAPK, mitogen-activated protein kinase; ERK extracellular signal-regulated kinase; JNK, c-Jun N terminal kinase.
Paper: MicroRNA-30e inhibits adhesion, migration, invasion and cell cycle progression of prostate cancer cells via inhibition of the activation of the MAPK signaling pathway by downregulating CHRM3. Xin-Min Zheng, et al. Int J Oncol. 2019 Feb;54(2):443-454. PMC6317654, F9
Pathway figure: Activation of the MAPK signaling pathway by miR-30e
